Complex: NINJ1 homooligomer
Species: Homo sapiens
Database: CORUM
Synonyms: Ninjurin1 homooligomer complex
Functions: cell adhesion
Purification: fluorescent resonance energy transfer
Reference: PMID 28067406

Subunits (1):
- NINJ1 (ninjurin 1): Ninjurin-1; 6 copies
